ATP6V1G1P3 (Homo sapiens): relations recorded in Comparative Toxicogenomics Database

ATP6V1G1P3 is affected by cadmium dichloride [PMID 26472689].